A KEGG ortholog group

## Pathways
* ABC transporters (map02010)
* Fat digestion and absorption (map04975)
* Bile secretion (map04976)
* Cholesterol metabolism (map04979)

## Diseases
* Sitosterolemia (H00152)
* Gallbladder disease (H01213)
* Macrothrombocytopenia (H01740)
* Atherosclerosis (H02505)

## Functional classification
* KEGG Orthology (KO) > Brite Hierarchies > Protein families: signaling and cellular processes > Transporters
* Transporters > ABC transporters, eukaryotic type > ABCG (White) subfamily > ABCG5, 8 subgroups

The ortholog described above: ATP-binding cassette, subfamily G (WHITE), member 8 (sterolin 2)
KEGG ortholog K05684
Symbol: ABCG8

## Genes in model organisms
* Homo sapiens (human): ABCG8
* Mus musculus (house mouse): Abcg8
* Drosophila melanogaster (fruit fly): CG31121
* Rattus norvegicus (rat): Abcg8
* Danio rerio (zebrafish): abcg8

## Cross-references
* TC: 3.A.1.204

## References
* Berge KE et al. Accumulation of dietary cholesterol in sitosterolemia caused by mutations in adjacent ABC transporters. Science 290:1771-5 (2000) doi:10.1126/science.290.5497.1771
